MNXR206365: reaction in the MetaNetX namespace

Reaction: phosphatidylinositol 4,5-bisphosphate + ATP = ADP + Phosphatidylinositol-3,4,5-trisphosphate
Not balanced or not checked.

The same reaction in each source database:
- VMH PI45P3K: ATP + phosphatidylinositol 4,5-bisphosphate => h + ADP + 1-phosphatidyl-1D-myo-inositol 3,4,5-trisphosphate(7-)
- VMH PI45P3Kn: ATP + phosphatidylinositol 4,5-bisphosphate => h + ADP + 1-phosphatidyl-1D-myo-inositol 3,4,5-trisphosphate(7-)
